cluap1 (ZFIN:ZDB-GENE-040426-1943)
Organism: Danio rerio
Type: Gene Ontology causal activity model

Annotated activities:
- ift38 acts causally upstream of or within kidney development [PMID 22102889]
- ift38 acts causally upstream of or within photoreceptor cell maintenance [PMID 24970261]
- ift38 acts causally upstream of or within cilium assembly [PMID 24970261]
- ift38 has no recorded molecular function [GO_REF:0000015]